Molecular mechanisms of action of TGFB pathway antagonists
Recent advances in nanoparticles targeting TGF-β signaling for cancer treatment. Ziying Li, et al. Theranostics. 2026;16(7). PMC12846732, F2

Molecular mechanisms of action of TGF-β pathway antagonists. TGF-β pathway antagonists can be classified into seven types: antibodies that inhibit ligand/receptor interactions, small-molecule inhibitors, antisense oligonucleotides, ligand traps, vaccines, natural products and conventional drugs with new applications. TGF-β: transforming growth factor-β; TβR: TGF-β receptor; SMAD: suppressor of mothers against decapentaplegic; AMPK: adenosine monophosphate-activated protein kinase; RAS: rat sarcoma; RAF: rapidly accelerated fibrosarcoma; MEK: mitogen-activated protein kinase kinase; ERK: extracellular signal-regulated kinases

Automatic matches of the figure's words to Homo sapiens gene names (unchecked): SMAD3, SMAD2, SMAD6, SMAD7, SMAD4
